EC 1.14.19.29: sphingolipid 8-(E/Z)-desaturase

Reaction catalysed:
- an N-acyl-(4R)-4-hydroxysphinganine + 2 Fe(II)-[cytochrome b5] + O2 + 2 H(+) = a (4R,8E)-4-hydroxysphingenine ceramide + 2 Fe(III)-[cytochrome b5] + 2 H2O
- an N-acyl-(4R)-4-hydroxysphinganine + 2 Fe(II)-[cytochrome b5] + O2 + 2 H(+) = a (4R,8Z)-4-hydroxysphing-8-enine ceramide + 2 Fe(III)-[cytochrome b5] + 2 H2O
Other names: 8 fatty acid desaturase; 8-sphingolipid desaturase
Comments:
- The enzymes from higher plants convert sphinganine, 4E-sphing-4-enine and phytosphinganine into E/Z-mixtures of Delta(8)-desaturated products displaying different proportions of geometrical isomers depending on plant species.
- The nature of the actual desaturase substrate has not yet been studied experimentally.
- The enzymes contain an N-terminal cytochrome b5 domain that acts as the direct electron donor to the active site of the desaturase.
- The homologous enzymes from some yeasts and diatoms, EC 1.14.19.18, act on sphing-4-enine ceramides and produce only the trans isomer.
Class: Oxidoreductases (EC 1.-.-.-) > Acting on paired donors, with incorporation or reduction of molecular oxygen. The oxygen incorporated need not be derived from O2 (EC 1.14.-.-) > With oxidation of a pair of donors resulting in the reduction of molecular oxygen to two molecules of water (EC 1.14.19.-)
Rhea reactions: an N-acyl-(4R)-4-hydroxysphinganine + 2 Fe(II)-[cytochrome b5] + O2 + 2 H(+) = a (4R,8E)-4-hydroxysphingenine ceramide + 2 Fe(III)-[cytochrome b5] + 2 H2O (RHEA:46268); an N-acyl-(4R)-4-hydroxysphinganine + 2 Fe(II)-[cytochrome b5] + O2 + 2 H(+) = a (4R,8Z)-4-hydroxysphing-8-enine ceramide + 2 Fe(III)-[cytochrome b5] + 2 H2O (RHEA:46272)
Cofactors recorded on its proteins: Fe cation (4)

Swiss-Prot proteins (4 in 3 organisms):
- Arabidopsis thaliana (Mouse-ear cress): SLD1 (Q9ZRP7), SLD2 (Q3EBF7)
- Borago officinalis (Bourrache) (Borage): sld1 (Q9FR82)
- Helianthus annuus (Common sunflower): sld1 (Q43469)
